Type: synthetic organic

Targets:
- MET proto-oncogene, receptor tyrosine kinase [MET] (inhibitor, inhibition; pIC50 8.0; human; PMID 21123062)
- serine/threonine kinase 16 [STK16] (inhibitor, inhibition; human; PMID 21123062)
- Serine/threonine kinase 38 like [STK38L] (inhibitor, inhibition; human; PMID 21123062)

Ligand: compound 27 [PMID: 21123062]